MNXR106129: Resistance-Nodulation-Cell Division (RND)

Reaction: hydrogencarbonate [side 1] + bilirubin IXalpha bis-beta-D-glucuronoside [side 2] + S-glutathionyl-ethacrynic-acid [side 1] = hydrogencarbonate [side 2] + bilirubin IXalpha bis-beta-D-glucuronoside [side 1] + S-glutathionyl-ethacrynic-acid [side 2]
Mass and charge balanced. Transport between compartments.
Compounds:
- hydrogencarbonate (MNXM1094693; chebi:17544), CHO3, charge -1, SMILES [H]OC(=O)[O-]
- bilirubin IXalpha bis-beta-D-glucuronoside (MNXM1104084; chebi:58471), C45H50N4O18, charge -2, SMILES C=CC1=C(C)/C(=C\C2=C(C)C(CCC(=O)O[C@@H]3O[C@H](C(=O)[O-])[C@@H](O)[C@H](O)[C@H]3O)=C(CC3=C(CCC(=O)O[C@@H]4O[C@H](C(=O)[O-])[C@@H](O)[C@H](O)[C@H]4O)C(C)=C(/C=C4/NC(=O)C(C)=C4C=C)N3)N2)NC1=O
- S-glutathionyl-ethacrynic-acid (MNXM162248; biggM:HC02201), C23H27Cl2N3O9S, charge 0, SMILES C=C(CC)C(=O)C1=C(Cl)C(Cl)=C(OCC(=O)SC[C@H](NC(=O)CC[C@H](N)C(=O)O)C(=O)NCC(=O)O)C=C1
EC numbers: 2.A.60.1.5

The same reaction in each source database:
- BiGG r2232 (Resistance-Nodulation-Cell Division (RND)): Bicarbonate [extracellular] + Bilirubin beta-diglucuronide [cytosol] + S-glutathionyl-ethacrynic-acid [extracellular] = Bicarbonate [cytosol] + Bilirubin beta-diglucuronide [extracellular] + S-glutathionyl-ethacrynic-acid [cytosol]
